A human disease entry

[Genes]
- POLD1 (DNA polymerase delta 1, catalytic subunit)

[Pathways]
- DNA replication (hsa03030)
- Base excision repair (hsa03410)
- Homologous recombination (hsa03440)

[Networks]
- Base excision repair (nt06504)
- Double-strand break repair (nt06506)
- DNA replication (nt06509)

[Drugs]
- Hydroxocobalamin

This disease is MDPL syndrome.
KEGG disease H01623
Also called: Mandibular hypoplasia, deafness, progeroid features, and lipodystrophy syndrome
Category: Congenital malformation

Mandibular hypoplasia, deafness, progeroid features, and lipodystrophy (MDPL) syndrome is a rare autosomal dominant systemic disorder recently described. It has been reported that mutations in POLD1 cause this disease.

[Classification]
- Human diseases in ICD-11 classification > 20 Developmental anomalies > Multiple developmental anomalies or syndromes > LD2Y  Other specified multiple developmental anomalies or syndromes
- Pathway-based classification of diseases > Replication, repair and transcription > nt06509  DNA replication
- Pathway-based classification of diseases > Replication, repair and transcription > nt06504  Base excision repair
- Pathway-based classification of diseases > Replication, repair and transcription > nt06506  Double-strand break repair

[Cross-references]
- ICD-11: LD2Y
- OMIM: 615381

[References]
- Weedon MN et al. An in-frame deletion at the polymerase active site of POLD1 causes a multisystem disorder with lipodystrophy. Nat Genet 45:947-50 (2013) doi:10.1038/ng.2670
- Reinier F et al. Mandibular hypoplasia, deafness, progeroid features and lipodystrophy (MDPL) syndrome in the context of inherited lipodystrophies. Metabolism 64:1530-40 (2015) doi:10.1016/j.metabol.2015.07.022
